Organism: Homo sapiens

Regulation collected from pathway and interaction resources:
1. CREB1 (Cyclic AMP-responsive element-binding protein 1) induces transcription of [this gene product] [ExTRI, NTNU.Curated, TRRUST, DoRothEA confidence D; PMID 19026724]
2. RREB1 (Ras-responsive element-binding protein 1) represses transcription of [this gene product] [ExTRI, NTNU.Curated; PMID 19802870]
3. SP1 (Transcription factor Sp1) induces transcription of [this gene product] [ExTRI, TRRUST, DoRothEA confidence D; PMID 19026724]
4. Binding partners, no direction known: PLEKHM2 [HPRD, SPIKE; PMID 16169070, 17145710]

Intercellular roles and location: intracellular, plasma membrane, receptor, transmembrane, transporter

Target: SLC39A1
Identifier: Q9NY26
Protein name: Zinc transporter ZIP1